probable enoyl-CoA hydratase/isomerase (PA1021)

Organism: Pseudomonas aeruginosa PAO1
Location: Cytoplasmic
General function: metabolic process
Specific function: catalytic activity

Reactions:
D-3-HYDROXYACYL-COA => TRANS-D2-ENOYL-COA + Water
D-3-HYDROXYACYL-COA => Cis-2-enoyl-CoAs + Water
L-3-HYDROXYACYL-COA => TRANS-D2-ENOYL-COA + Water
Long-Chain-3S-Hydroxyacyl-CoAs => Long-Chain-Trans-23-Dehydroacyl-CoA + Water

Gene Ontology:
Function: catalytic activity
Process: metabolic process